Organism: Gloeothece citriformis (strain PCC 7424) (Cyanothece sp. (strain PCC 7424))

Sub-pathway: sulfite from sulfate
Step 2 of 3: Adenylyl-sulfate kinase, gene cysC (PCC7424_2826), UniProt B7K8N5, EC 2.7.1.25
  adenosine 5'-phosphosulfate + ATP = 3'-phosphoadenylyl sulfate + ADP + H(+) [RHEA:24152]
  Evidence for the pathway: by sequence model

Pathway: hydrogen sulfide biosynthesis (sulfur metabolism) in Gloeothece citriformis (strain PCC 7424) (Cyanothece sp. (strain PCC 7424)).
